PTPN3 (Homo sapiens): relations recorded in HumanCyc
Pathway Commons derived these pairs by rule from the database's reactions. Any PMIDs belong to those reactions, and may not test the pair.

PTPN3 catalyses a step that precedes the step catalysed by SELENOO [PMID 30270044]; TPST1 [PMID 9501187]; TPST2.